# complement C1q and tumor necrosis factor-related protein 9
KEGG ortholog K24213
Symbol: C1QTNF9

Functional classification:
  KEGG Orthology (KO) > Brite Hierarchies > Protein families: signaling and cellular processes > Domain-containing proteins not elsewhere classified
  Domain-containing proteins not elsewhere classified > C1q domain-containing proteins > Adiponectin / short collagen group proteins

Genes in model organisms:
  Homo sapiens (human): C1QTNF9, C1QTNF9B
  Mus musculus (house mouse): C1qtnf9
  Rattus norvegicus (rat): C1qtnf9
  Danio rerio (zebrafish): c1qtnf9

Cross-references:
  TC: 8.A.94.1.2

References:
  Peterson JM et al. CTRP8 and CTRP9B are novel proteins that hetero-oligomerize with C1q/TNF family members. Biochem Biophys Res Commun 388:360-5 (2009) PMID:19666007
